Relations of Homo sapiens FASTKD3 in Comparative Toxicogenomics Database, through Pathway Commons

FASTKD3 is affected by Vitamin E [PMID 19244175]; aflatoxin B1 [PMID 27153756]; copper(II) sulfate [PMID 19549813]; cyclosporin A [PMID 20106945, 25562108]; dicrotophos [PMID 28302478]; diuron [PMID 35967413]; ethyl methanesulfonate [PMID 23649840]; formaldehyde [PMID 20655997]; iron dichloride [PMID 35984750]; methyl methanesulfonate [PMID 23649840]; niclosamide [PMID 36318118]; paracetamol [PMID 21420995, 29067470]; potassium chromate [PMID 22714537]; sunitinib [PMID 31533062]; urethane [PMID 28818685].